Riboflavin biosynthesis in Pseudomonas putida (strain W619)

Class: Cofactor biosynthesis

Sub-pathway: 5-amino-6-(D-ribitylamino)uracil from GTP
Step 1 of 4: GTP cyclohydrolase-2, gene ribA (PputW619_0575), UniProt B1J3G0, EC 3.5.4.25
  GTP + 4 H2O = 2,5-diamino-6-hydroxy-4-(5-phosphoribosylamino)-pyrimidine + formate + 2 phosphate + 3 H(+) [RHEA:23704]
  Cofactors: Zn(2+)
  Evidence for the pathway: by sequence model
